4-hydroxyphenylpyruvate dioxygenase (PDS1, UniProt P93836)

Organism: Arabidopsis thaliana
EC: 1.13.11.27

Function
4-hydroxyphenylpyruvate dioxygenase is an enzyme in the cytosol that catalyzes a reaction in the plastoquinol-9 biosynthesis pathway whereby 4-hydroxyphenylpyruvate is converted into homogentisate. 4-hydroxyphenylpyruvate dioxygenase is a homodimer and requires Fe2+ as a cofactor.

Reactions catalysed
4-Hydroxyphenylpyruvic acid + Oxygen => Carbon dioxide + Homogentisic acid